Understanding the Notch Signaling Pathway in Acute Myeloid Leukemia Stem Cells: From Hematopoiesis to Neoplasia
Understanding the Notch Signaling Pathway in Acute Myeloid Leukemia Stem Cells: From Hematopoiesis to Neoplasia. Daniel Láinez-González, et al. Cancers (Basel). 2022 Mar;14(6):1459. PMC8946707, F1

Notch signaling pathway. The interaction between Delta-like or Jagged-like ligands and NOTCH entails the activation of the signaling pathway. Whereas the extracellular domain (NECD) is split by a disintegrin and metalloproteinase (ADAM), the intracellular domain (NICD) is released by γ-secretase. Therefore, NICD translocates into the nucleus, displacing the co-repressor proteins (CoR) and promoting the target genes with the assistance of co-activators proteins (CoA) and CSL (CBF1/RBPJ-κ, suppressor of Hairless and LAG1). The common therapy target is by inhibiting γ-secretase; these types of drugs are collectively known as Gamma Secretase Inhibitors (GSIs). Nevertheless, blocking monoclonal antibodies (mAbs) is another strategy to inhibit Notch signaling. Figure were created with BioRender.com (accessed on 13 January 2022).

Automatic matches of the figure's words to Homo sapiens gene names (unchecked): NOTCH4, NOTCH1, NOTCH3, NOTCH2
